DNA degradation by extracellular/endolysosomal DNAse
KEGG network element N01571, Homo sapiens
Type: Reference

Definition
(TREX1,DNASE1,DNASE2) -| DNA

Steps
1. (TREX1,DNASE1,DNASE2) ((TREX1, (DNASE1, DNASE1L1, DNASE1L2, DNASE1L3), (DNASE2, DNASE2B))) inhibits DNA.

Metabolites
  DNA (C00039)

Genes
  TREX1; three prime repair exonuclease 1 (GeneID 11277)
  DNASE1; deoxyribonuclease 1 (GeneID 1773)
  DNASE1L1; deoxyribonuclease 1 like 1 (GeneID 1774)
  DNASE1L2; deoxyribonuclease 1 like 2 (GeneID 1775)
  DNASE1L3; deoxyribonuclease 1 like 3 (GeneID 1776)
  DNASE2; deoxyribonuclease 2, lysosomal (GeneID 1777)
  DNASE2B; deoxyribonuclease 2 beta (GeneID 58511)

Network maps
  CGAS-STING signaling (nt06520)

Pathways
  Cytosolic DNA-sensing pathway (hsa04623)

References
  Santa P et al. The Role of Nucleases and Nucleic Acid Editing Enzymes in the Regulation of Self-Nucleic Acid Sensing. Front Immunol 12:629922 (2021) doi:10.3389/fimmu.2021.629922
  Motwani M et al. DNA sensing by the cGAS-STING pathway in health and disease. Nat Rev Genet 20:657-674 (2019) doi:10.1038/s41576-019-0151-1
  Simpson SR et al. TREX1 - Apex predator of cytosolic DNA metabolism. DNA Repair (Amst) 94:102894 (2020) doi:10.1016/j.dnarep.2020.102894
